NEK1: pathway-derived functional interactions
Reactome functional interaction network. Organism: Homo sapiens.

- NEK1 acts on [catalysis] ME1.